Caption: ABA biosynthesis and catabolism. The ABA biosynthetic pathway is shown in the left panel. ABA is derived from C40 epoxycarotenoid precursors through oxidative cleavage reactions that occur in the plastid. The C15 intermediate xanthoxin is exported into the cytosol, where it is converted to ABA through a two-step reaction involving an abscisic aldehyde intermediate. The ABA biosynthetic enzymes zeaxanthin epoxidase (ZEP), 9-cis-epoxycarotenoid dioxygenase (NCED), short-chain alcohol dehydrogenase and abscisic aldehyde oxidase (AAO3) are shown in pink. In the right panel, three catabolic pathways involving C-7′, C-8′, and C-9′ hydroxylation are shown. ABA is fully inactivated after the formation of the biologically inactive compound DPA.
Paper: Abscisic acid perception and signaling: structural mechanisms and applications. Ley Moy Ng, et al. Acta Pharmacol Sin. 2014 May;35(5):567-584. PMC4813750, F2
Pathway figure: ABA biosynthesis and catabolism
